tyrindoxyl (cpd46633) in ModelSEED biochemistry

formula C9H8BrNOS, charge 0, mass 258.132; SMILES CSc1[nH]c2cc(Br)ccc2c1O; InChIKey RECCFZZKYYXOSQ-UHFFFAOYSA-N

MetaCyc CPD-24354

Formed in:
- H2O + Tyrindoxyl sulfate => Sulfate + H+ + tyrindoxyl (rxn58238)
Consumed in:
- O2 + 2 tyrindoxyl => 2 H2O + 2 tyrindoleninone (rxn59639)